# (Z)-Ajoene
KEGG compound C16757

## Properties
* Formula: C9H14OS3
* Exact mass: 234.0207
* Mol weight: 234.41

## Cross-references
* CAS: 92285-00-2
* PubChem: 96023281
* NIKKAJI: J468.838D
